Variant: MYLK2 mutation
KEGG variant 85366v1, Homo sapiens
Type: Gain of function
Gene: MYLK2  myosin light chain kinase 2, skeletal/cardiac muscle

Variations:
* mutations; OmimVar: 606566

Networks:
* Calcium signaling (nt06528)

Diseases:
* Hypertrophic cardiomyopathy (H00292)

References:
* Davis JS et al. The overall pattern of cardiac contraction depends on a spatial gradient of myosin regulatory light chain phosphorylation. Cell 107:631-41 (2001) PMID:11733062
